MNXR138805: R total flux

Reaction: R group 3 Coenzyme A = Rtotalcoa c
Not balanced or not checked.

The same reaction in each source database:
- BiGG RTOT3_cho (R total flux): Rtotalcoa c = R group 3 Coenzyme A
